glucose 1-dehydrogenase
KEGG ortholog K22969
Symbol: gdh
EC: 1.1.1.47

## Pathways
Pentose phosphate pathway (map00030)
Metabolic pathways (map01100)
Microbial metabolism in diverse environments (map01120)
Carbon metabolism (map01200)

## Functional classification
Enzymes > 1. Oxidoreductases > 1.1  Acting on the CH-OH group of donors > 1.1.1  With NAD+ or NADP+ as acceptor > 1.1.1.47  glucose 1-dehydrogenase [NAD(P)+]

## Cross-references
COG: COG1063
GO: 0047936

## References
Siebers B et al. Carbohydrate metabolism in Thermoproteus tenax: in vivo utilization of the non-phosphorylative Entner-Doudoroff pathway and characterization of its first enzyme, glucose dehydrogenase. Arch Microbiol 168:120-7 (1997) PMID:9238103
